Kinetic measurements of one enzymatic reaction
Cavia porcellus: 3alpha(17beta)-hydroxysteroid dehydrogenase (NAD+) (EC 1.1.1.239). Source: Microsomal 17beta-hydroxysteroid dehydrogenase of guinea pig liver: detergent solubilization and a comparison of kinetic and stability properties of bound and solubilized forms (PMID 859320).
  forward direction; tissue liver; rate law Michaelis-Menten; pH 9, 25 °C; Km(Testosterone) 2.2e-06 ± 6e-07 M, concentration(Testosterone) 1e-06 to 1.3e-05 M, concentration(NAD+) 0.001 M
  forward direction; tissue liver; inhibited by Triton X-100; rate law Competitive inhibition; pH 9, 25 °C; concentration(Triton X-100) 0.01, Km(Testosterone) 7.3e-06 ± 1.2e-06 M, concentration(Testosterone) 1e-06 to 1.3e-05 M, concentration(NAD+) 0.001 M
  forward direction; tissue liver; rate law Michaelis-Menten; pH 9, 25 °C; Km(NAD+) 0.000164 ± 2.6e-05 M, concentration(NAD+) 4.9e-05 to 0.000492 M, concentration(Testosterone) 8e-06 M
  forward direction; tissue liver; inhibited by Triton X-100; rate law Noncompetitive inhibition; pH 9, 25 °C; Km(NAD+) 0.0001 ± 2e-05 M, concentration(NAD+) 4.9e-05 to 0.000492 M, concentration(Triton X-100) 0.01, concentration(Testosterone) 8e-06 M
Homo sapiens: 3alpha-hydroxysteroid 3-dehydrogenase (EC 1.1.1.357), AKR1C2 (P52895). Source: Conversion of human steroid 5β-reductase (AKR1D1) into 3β-hydroxysteroid dehydrogenase by single point mutation E120H: example of perfect enzyme engineering (PMID 22437839).
  forward direction; rate law Michaelis-Menten; pH 7, 37 °C; concentration(NAD+) 0.0023 M, concentration(Testosterone) 2e-07 to 6e-05 M, Km(Testosterone) 1.73e-05 ± 1.1e-06 M, kcat/Km(Testosterone) 20 M^-1 s^-1, kcat 0.000348 ± 8e-06 s^-1
Homo sapiens: 3(or 17)beta-hydroxysteroid dehydrogenase (EC 1.1.1.51), HSD17B10 (Q99714). Source: Human brain short chain L-3-hydroxyacyl coenzyme A dehydrogenase is a single-domain multifunctional enzyme. Characterization of a novel 17beta-hydroxysteroid dehydrogenase (PMID 10329704).
  forward direction; tissue brain
Homo sapiens: estradiol 17beta-dehydrogenase (EC 1.1.1.62).
  forward direction; rate law Michaelis-Menten; recombinant; pH 7.4, 37 °C; concentration(unknown compound) 0.001 to 0.01 mg/ml, Km(Testosterone) 3.9e-07 ± 9e-08 M, Vmax/Km(Testosterone) 1.917 l g^-1 s^-1, concentration(NAD+) 0.001 M, Vmax 7.5e-07 ± 2.5e-07 mol s^-1 g^-1, concentration(Testosterone) 1e-07 to 2e-05 M
  reverse direction; rate law Michaelis-Menten; recombinant; pH 7.4, 37 °C; Km(Androst-4-ene-3,17-dione) 2.63e-06 ± 2e-07 M, concentration(NADH) 0.001 M, Vmax 1.917e-07 ± 3.333e-08 mol s^-1 g^-1, concentration(Androst-4-ene-3,17-dione) 1e-07 to 2e-05 M, Vmax/Km(Androst-4-ene-3,17-dione) 0.06667 l g^-1 s^-1, concentration(unknown compound) 0.001 to 0.01 mg/ml
Mesocricetus auratus: 3alpha(17beta)-hydroxysteroid dehydrogenase (NAD+) (EC 1.1.1.239). Source: Demonstration of 3 alpha(17 beta)-hydroxysteroid dehydrogenase distinct from 3 alpha-hydroxysteroid dehydrogenase in hamster liver (PMID 2317205).
  forward direction; tissue liver; rate law Michaelis-Menten; pH 7.5, 25 °C; kcat/Km(Testosterone) 1.9e+05 M^-1 s^-1, concentration(NAD+) 0.002 M, concentration(Testosterone) 2.5e-05 M, Km(Testosterone) 2.2e-06 M, kcat 0.4167 s^-1
Mus musculus: estradiol 17beta-dehydrogenase (EC 1.1.1.62), Hsd17b8 (P50171). Source: Characterization of Ke 6, a new 17beta-hydroxysteroid dehydrogenase, and its expression in gonadal tissues (PMID 9712896).
  forward direction; rate law Michaelis-Menten; recombinant; pH 7.4, 37 °C; Km(Testosterone) 4.22e-07 ± 6.3e-08 M, concentration(NAD+) 0.001 M, Vmax 2.05e-09 ± 1.333e-10 mol s^-1 g^-1, concentration(Testosterone) 1e-08 to 5e-06 M
Rattus norvegicus: 3(or 17)beta-hydroxysteroid dehydrogenase (EC 1.1.1.51), Akr1c12 (Q2MHD9). Source: Molecular cloning of a novel type of rat cytoplasmic 17beta-hydroxysteroid dehydrogenase distinct from the type 5 isozyme (PMID 16788056).
  forward direction; tissue liver; rate law Michaelis-Menten; recombinant; pH 7.4, 25 °C; concentration(NAD+) 0.001 M, kcat 0.2667 s^-1, Km(Testosterone) 2.5e-05 M, kcat/Km(Testosterone) 1.033e+04 M^-1 s^-1
  reverse direction; tissue liver; rate law Michaelis-Menten; recombinant; pH 7.4, 25 °C; concentration(NADH) 0.0001 M, kcat 0.01667 s^-1, kcat/Km(Androst-4-ene-3,17-dione) 1000 M^-1 s^-1, Km(Androst-4-ene-3,17-dione) 1.7e-05 M
Rattus norvegicus: estradiol 17beta-dehydrogenase (EC 1.1.1.62), Akr1c1 (Q3MHS3). Source: Molecular cloning of a novel type of rat cytoplasmic 17beta-hydroxysteroid dehydrogenase distinct from the type 5 isozyme (PMID 16788056).
  forward direction; tissue liver; rate law Michaelis-Menten; recombinant; pH 7.4, 25 °C; concentration(Testosterone) 0.0001 M, Km(NAD+) 0.000261 M, kcat/Km(NAD+) 4167 M^-1 s^-1, kcat 1.087 s^-1

Reaction: NAD+ + Testosterone <-> NADH + H+ + Androst-4-ene-3,17-dione (SABIO-RK)